Tagatose-6-phosphate kinase (gene LACC, UniProt Q1J9U8, HMDBP13244); also called Phosphotagatokinase

Organism: Streptococcus pyogenes MGAS2096
EC: 2.7.1.144
Domains: PfkB (PF00294)

Pathways
D-tagatose 6-phosphate degradation; Galactose metabolism (map00052)

Gene Ontology
Biological process: lactose catabolic process via tagatose-6-phosphate; D-tagatose 6-phosphate catabolic process
Molecular function: ATP binding; tagatose-6-phosphate kinase activity

References
PMID 16636287